Type: protein
Organism: Homo sapiens

Curated causal relations that act on it:
PCDHA10 (Protocadherin alpha-10) up-regulates the activity of [this protein] by binding.
  Evidence (PMID 16697637; Homo sapiens, central nervous system): The clustered protocadherins comprise the largest subfamily of the cadherin superfamily and are predominantly expressed in the nervous system. Pcdh-alpha proteins interact with beta1-integrin to promote cell adhesion. They also form oligomers with Pcdh-gamma proteins at the same membrane sites.

PCDHA2 (Protocadherin alpha-2) up-regulates the activity of [this protein] by binding.
  Evidence (PMID 16697637; Homo sapiens, central nervous system): The clustered protocadherins comprise the largest subfamily of the cadherin superfamily and are predominantly expressed in the nervous system. Pcdh-alpha proteins interact with beta1-integrin to promote cell adhesion. They also form oligomers with Pcdh-gamma proteins at the same membrane sites.

Regulated entity: PCDHGC3
Identifier: Q9UN70
Protein name: Protocadherin gamma-C3